MNXR142998: Glycylproline exchange

Reaction: glycyl-L-proline (MNXM727167) [side 1] = glycyl-L-proline (MNXM727167) [side 2]
Mass and charge balanced. Transport between compartments.

The same reaction in each source database:
- BiGG EX_glypro_e (Glycylproline exchange): Glycylproline [model boundary] = Glycylproline [extracellular]
- BiGG GLYPROt (Transport of Glycylproline): Glycylproline [extracellular] = Glycylproline [cytosol]
- VMH GLYPROt: Glycylproline [cytosol] => Glycylproline [extracellular]
- VMH GLYPROtex: Glycylproline [extracellular] => Glycylproline [periplasm]
